Papaverine
organism not stated, Comparative Toxicogenomics Database, MeSH D010208

Papaverine results in decreased activity of protein:
- PDE10A (PMID 21777010)

Effects on cell and tissue processes:
- Papaverine promotes the reaction [GCG protein results in increased gluconeogenesis], in Hepatocytes (PMID 1331589)
- Papaverine promotes the reaction [GCG protein results in increased glycogen catabolic process], in Hepatocytes, Cells, Cultured (PMID 7505685)
- Papaverine promotes the reaction [EDN1 protein results in increased vasoconstriction], in Mammary Arteries (PMID 9131289)
- Papaverine results in increased vasodilation, in Coronary Vessels (PMID 11129411)
- Papaverine results in increased vasodilation, in Blood Vessels (PMID 12269394)
